S-(Methylsulfanyl)glutathione
KEGG compound C22462
Also called: S-Methylthio glutathione

Properties:
Formula: C11H19N3O6S2
Exact mass: 353.0715
Mol weight: 353.42

Reactions:
S-Methyl-1-thio-D-xylulose 5-phosphate + Glutathione <=> 1-Deoxy-D-xylulose 5-phosphate + S-(Methylsulfanyl)glutathione (R12946, EC 2.8.4.6)

Cross-references:
PubChem: 497619821
